ZC3H3: innate immunity interactions
Curated in InnateDB. Organism: Homo sapiens.

APP interacts with ZC3H3 (physical association). protein array, PMID 21832049
ZC3H3 interacts with AHCYL1 (physical association). anti bait coimmunoprecipitation, epithelial cell, embryonic kidney cell line, PMID 26186194
ZC3H3 interacts with AHCYL2 (physical association). anti bait coimmunoprecipitation, epithelial cell, embryonic kidney cell line, PMID 26186194
ZC3H3 interacts with ANKHD1 (physical association). anti bait coimmunoprecipitation, epithelial cell, embryonic kidney cell line, PMID 26186194
ZC3H3 interacts with ANKRD17 (physical association). anti bait coimmunoprecipitation, epithelial cell, embryonic kidney cell line, PMID 26186194
ZC3H3 interacts with BRIX1 (physical association). anti bait coimmunoprecipitation, epithelial cell, embryonic kidney cell line, PMID 26186194
ZC3H3 interacts with DKC1 (physical association). anti bait coimmunoprecipitation, epithelial cell, embryonic kidney cell line, PMID 26186194
ZC3H3 interacts with FASTKD2 (physical association). anti bait coimmunoprecipitation, epithelial cell, embryonic kidney cell line, PMID 26186194
ZC3H3 interacts with FTSJ3 (physical association). anti bait coimmunoprecipitation, epithelial cell, embryonic kidney cell line, PMID 26186194
ZC3H3 interacts with GNL2 (physical association). anti bait coimmunoprecipitation, epithelial cell, embryonic kidney cell line, PMID 26186194
ZC3H3 interacts with HIST1H1A (physical association). anti bait coimmunoprecipitation, epithelial cell, embryonic kidney cell line, PMID 26186194
ZC3H3 interacts with HIST1H1C (physical association). anti bait coimmunoprecipitation, epithelial cell, embryonic kidney cell line, PMID 26186194
ZC3H3 interacts with MRPL9 (physical association). anti bait coimmunoprecipitation, epithelial cell, embryonic kidney cell line, PMID 26186194
ZC3H3 interacts with MRPS10 (physical association). anti bait coimmunoprecipitation, epithelial cell, embryonic kidney cell line, PMID 26186194
ZC3H3 interacts with MRPS33 (physical association). anti bait coimmunoprecipitation, epithelial cell, embryonic kidney cell line, PMID 26186194
ZC3H3 interacts with MRPS35 (physical association). anti bait coimmunoprecipitation, epithelial cell, embryonic kidney cell line, PMID 26186194
ZC3H3 interacts with MRPS5 (physical association). anti bait coimmunoprecipitation, epithelial cell, embryonic kidney cell line, PMID 26186194
ZC3H3 interacts with MRPS9 (physical association). anti bait coimmunoprecipitation, epithelial cell, embryonic kidney cell line, PMID 26186194
ZC3H3 interacts with MTERFD1 (physical association). anti bait coimmunoprecipitation, epithelial cell, embryonic kidney cell line, PMID 26186194
ZC3H3 interacts with NGRN (physical association). anti bait coimmunoprecipitation, epithelial cell, embryonic kidney cell line, PMID 26186194
ZC3H3 interacts with NMNAT1 (physical association). anti bait coimmunoprecipitation, epithelial cell, embryonic kidney cell line, PMID 26186194
ZC3H3 interacts with NOP10 (physical association). anti bait coimmunoprecipitation, epithelial cell, embryonic kidney cell line, PMID 26186194
ZC3H3 interacts with NOP16 (physical association). anti bait coimmunoprecipitation, epithelial cell, embryonic kidney cell line, PMID 26186194
ZC3H3 interacts with NOP2 (physical association). anti bait coimmunoprecipitation, epithelial cell, embryonic kidney cell line, PMID 26186194
ZC3H3 interacts with NSA2 (physical association). anti bait coimmunoprecipitation, epithelial cell, embryonic kidney cell line, PMID 26186194
ZC3H3 interacts with PABPC3 (physical association). anti bait coimmunoprecipitation, epithelial cell, embryonic kidney cell line, PMID 26186194
ZC3H3 interacts with PABPC4 (physical association). anti bait coimmunoprecipitation, epithelial cell, embryonic kidney cell line, PMID 26186194
ZC3H3 interacts with PAK1IP1 (physical association). anti bait coimmunoprecipitation, epithelial cell, embryonic kidney cell line, PMID 26186194
ZC3H3 interacts with POP1 (physical association). anti bait coimmunoprecipitation, epithelial cell, embryonic kidney cell line, PMID 26186194
ZC3H3 interacts with PTCD1 (physical association). anti bait coimmunoprecipitation, epithelial cell, embryonic kidney cell line, PMID 26186194
ZC3H3 interacts with PTCD3 (physical association). anti bait coimmunoprecipitation, epithelial cell, embryonic kidney cell line, PMID 26186194
ZC3H3 interacts with RAB3IP (physical association). anti bait coimmunoprecipitation, epithelial cell, embryonic kidney cell line, PMID 26186194
ZC3H3 interacts with RBM19 (physical association). anti bait coimmunoprecipitation, epithelial cell, embryonic kidney cell line, PMID 26186194
ZC3H3 interacts with RBM28 (physical association). anti bait coimmunoprecipitation, epithelial cell, embryonic kidney cell line, PMID 26186194
ZC3H3 interacts with RBM34 (physical association). anti bait coimmunoprecipitation, epithelial cell, embryonic kidney cell line, PMID 26186194
ZC3H3 interacts with RPF1 (physical association). anti bait coimmunoprecipitation, epithelial cell, embryonic kidney cell line, PMID 26186194
ZC3H3 interacts with RPF2 (physical association). anti bait coimmunoprecipitation, epithelial cell, embryonic kidney cell line, PMID 26186194
ZC3H3 interacts with RPL13A (physical association). anti bait coimmunoprecipitation, epithelial cell, embryonic kidney cell line, PMID 26186194
ZC3H3 interacts with RPL26L1 (physical association). anti bait coimmunoprecipitation, epithelial cell, embryonic kidney cell line, PMID 26186194
ZC3H3 interacts with RPL32 (physical association). anti bait coimmunoprecipitation, epithelial cell, embryonic kidney cell line, PMID 26186194
ZC3H3 interacts with RPL36AL (physical association). anti bait coimmunoprecipitation, epithelial cell, embryonic kidney cell line, PMID 26186194
ZC3H3 interacts with RSL1D1 (physical association). anti bait coimmunoprecipitation, epithelial cell, embryonic kidney cell line, PMID 26186194
ZC3H3 interacts with TRUB2 (physical association). anti bait coimmunoprecipitation, epithelial cell, embryonic kidney cell line, PMID 26186194
ZC3H3 interacts with UPF1 (physical association). anti bait coimmunoprecipitation, epithelial cell, embryonic kidney cell line, PMID 26186194
ZC3H3 interacts with YARS2 (physical association). anti tag coimmunoprecipitation, epithelial cell, embryonic kidney cell line, PMID 26186194; anti bait coimmunoprecipitation, epithelial cell, embryonic kidney cell line, PMID 26186194
ZC3H3 interacts with ZC3H8 (physical association). anti tag coimmunoprecipitation, epithelial cell, embryonic kidney cell line, PMID 26186194
ZC3H3 interacts with ZNF70 (physical association). anti tag coimmunoprecipitation, epithelial cell, embryonic kidney cell line, PMID 26186194